Organism: Treponema denticola (strain ATCC 35405 / DSM 14222 / CIP 103919 / JCM 8153 / KCTC 15104)

Member: Formate--tetrahydrofolate ligase, gene fhs (TDE_0019), UniProt Q73RR6, EC 6.3.4.3
  (6S)-5,6,7,8-tetrahydrofolate + formate + ATP = (6R)-10-formyltetrahydrofolate + ADP + phosphate [RHEA:20221]
  Evidence for the pathway: by sequence model
Member: Bifunctional protein FolD, gene folD (TDE_0013), UniProt Q73RS2, EC 1.5.1.5, 3.5.4.9
  (6R)-5,10-methylene-5,6,7,8-tetrahydrofolate + NADP(+) = (6R)-5,10-methenyltetrahydrofolate + NADPH [RHEA:22812]
  (6R)-5,10-methenyltetrahydrofolate + H2O = (6R)-10-formyltetrahydrofolate + H(+) [RHEA:23700]
  Evidence for the pathway: by sequence model

Pathway: tetrahydrofolate interconversion (one-carbon metabolism) in Treponema denticola (strain ATCC 35405 / DSM 14222 / CIP 103919 / JCM 8153 / KCTC 15104).
